Apoptosis pathway: (A) The different paths that a cell can take during the activation of cell death
Broad targeting of resistance to apoptosis in cancer. Ramzi M. Mohammad, et al. Semin Cancer Biol. 2015 Dec;35(0):S78-S103. PMC4720504, F1

The apoptosis pathway: (A) The different paths that a cell can take during the activation of cell death. (B) Apoptosis can be triggered either by external receptor-dependent stimulus (extrinsic) or through internal (intrinsic) mitochondria-mediated signaling. The extrinsic pathway is initiated by the attachment of death receptors with their death initiating ligands, such as FASL, TRAIL or TNF. Consequently, an adaptor molecule, FADD also known as FAS-associated death domain protein, couples the death receptors and this subsequently leads to the activation of caspase-8. Activated caspase-8 can either directly cleave and activate caspase-7 or caspase-3, thereby promoting apoptosis. On the other hand the intrinsic pathway is modulated by the activation of BH3-only proteins sensing different types of cell stress, such as DNA damage or ER stress, and then activating BAX/BAK at mitochondrial outer membrane (MOM). MOM permeabilization (MOMP) leads to release of different apoptosis-mediating molecules, such as cytochrome c, which activates caspase-9. In turn, caspase-9 cleaves and activates caspase-3 and caspase-7, thus triggering apoptotic cell death. Both pathways interface at the point of caspase-3 activation. The formation of autophagosome formation requires activation of Beclin 1 which acts as a component of a multiprotein (PI3K) complex. The crosstalk between autophagy and apoptosis is mediated at least in part by the functional and structural interaction between Beclin 1 and the anti-apoptotic proteins BCL-2 and BCL-XL. Diverse apoptotic stimuli either intrinsic or extrinsic can lead to caspase-mediated cleavage of Beclin 1 rendering it ineffective as an autophagy inducer. The master tumor suppressor p53 has essential roles in both apoptosis and autophagy. At the transcriptional level, p53 upregulates BAX, PUMA and BID or reduces the expression of BCL-2, which antagonizes BAX. In addition to apoptosis, p53 can also induce autophagy through TOR inhibition and also through transcriptional activation of DRAM.

Automatic matches of the figure's words to Homo sapiens gene names (unchecked): TNF, FADD, APAF1, ATG4D, BAX
